Organism: Homo sapiens

Receptors in cell-cell communication lists:
1. GPR37 (Prosaposin receptor GPR37): listed by Cellinker (via LIANA)

Ligand: ADORA2A
Protein name: Adenosine receptor A2a